Carbo2013 - Cytokine driven CD4+ T Cell differentiation and phenotype plasticity (BioModels BIOMD0000000451)

Organism: Mus musculus
Publication: PMID 23592971
Annotated as: GO:0030217, GO:0045222, DOID:104

Carbo2013 - Cytokine driven CD4+ T Cell differentiation and phenotype plasticity
CD4+ T cells can differentiate into different phenotypes depending on the cytokine milieu. Here a computational and mathematical model with sixty ordinary differential equations representing a CD4+ T cell differentiating into either Th1, Th2, Th17 or iTreg cells, has been constructed. The model includes cytokines, nuclear receptors and transcription factors that define fate and function of CD4+ T cells. Computational simulations illustrate how a proinflammatory Th17 cell can undergo reprogramming into an anti-inflammatory iTreg phenotype following PPARc activation.
This model is described in the article:
Systems Modeling of Molecular Mechanisms Controlling Cytokine-driven CD4+ T Cell Differentiation and Phenotype Plasticity.
Carbo A, Hontecillas R, Kronsteiner B, Viladomiu M, Pedragosa M, Lu P, Philipson CW, Hoops S, Marathe M, Eubank S, Bisset K, Wendelsdorf K, Jarrah A, Mei Y, Bassaganya-Riera J
PLoS Computational Biology [2013, 9(4):e1003027]
Abstract:
Differentiation of CD4+ T cells into effector or regulatory phenotypes is tightly controlled by the cytokine milieu, complex intracellular signaling networks and numerous transcriptional regulators. We combined experimental approaches and computational modeling to investigate the mechanisms controlling differentiation and plasticity of CD4+ T cells in the gut of mice. Our computational model encompasses the major intracellular pathways involved in CD4+ T cell differentiation into T helper 1 (Th1), Th2, Th17 and induced regulatory T cells (iTreg). Our modeling efforts predicted a critical role for peroxisome proliferator-activated receptor gamma (PPARγ) in modulating plasticity between Th17 and iTreg cells. PPARγ regulates differentiation, activation and cytokine production, thereby controlling the induction of effector and regulatory responses, and is a promising therapeutic target for dysregulated immune responses and inflammation. Our modeling efforts predict that following PPARγ activation, Th17 cells undergo phenotype switch and become iTreg cells. This prediction was validated by results of adoptive transfer studies showing an increase of colonic iTreg and a decrease of Th17 cells in the gut mucosa of mice with colitis following pharmacological activation of PPARγ. Deletion of PPARγ in CD4+ T cells impaired mucosal iTreg and enhanced colitogenic Th17 responses in mice with CD4+ T cell-induced colitis. Thus, for the first time we provide novel molecular evidence in vivo demonstrating that PPARγ in addition to regulating CD4+ T cell differentiation also plays a major role controlling Th17 and iTreg plasticity in the gut mucosa.
Author's comment: CD4+ T cell computational model (Version 1.4) Steady state corrected. There was a problem in the internalization of IL-17 in its mathematical function.

Compartments: default (size 1) GO:0005623; T Helper Cell (size 1) BTO:0002417

Species
- eIFNg: symbol s22; in default; initial 0; UniProt P01580 Ifng
- eIL12: symbol s11; in default; initial 0; UniProt P43431 Il12a; UniProt P43432 Il12b
- eIL21: symbol s51; in default; initial 0; UniProt Q9ES17 Il21
- eIL23: symbol s55; in default; initial 0; UniProt Q9EQ14 Il23a
- eIL4: symbol s30; in default; initial 0; UniProt P07750 Il4
- eTGFb: symbol s87; in default; initial 1; UniProt P04202 Tgfb1
- eIL2: symbol s89; in default; initial 0; UniProt P04351 Il2
- eIL6: symbol s90; in default; initial 1; UniProt P08505 Il6
- eIL17: symbol species_1; in default; initial 0; InterPro IPR010345
- eIL10: symbol species_2; in default; initial 0; UniProt P18893 Il10
- eIL18: symbol species_12; in default; initial 0; UniProt P70380 Il18
- anti-IL4: symbol species_13; in default; initial 1; fixed; FMA:62871
- anti-IFNg: symbol species_14; in default; initial 1; fixed; FMA:62871
- pIL4: symbol species_15; in default; initial 1; fixed; UniProt P07750 Il4
- IL18_pool: symbol species_16; in default; initial 0; fixed; UniProt P70380 Il18
- IL12_pool: symbol species_17; in default; initial 0; fixed; UniProt P43432 Il12b; UniProt P43431 Il12a
- IFNg_pool: symbol species_18; in default; initial 0; fixed; UniProt P01580 Ifng
- IL21_pool: symbol species_19; in default; initial 0; fixed; UniProt Q9ES17 Il21
- IL23_pool: symbol species_20; in default; initial 0; fixed; UniProt Q9EQ14 Il23a
- IL17_pool: symbol species_21; in default; initial 0; fixed; InterPro IPR010345
- IL10_pool: symbol species_22; in default; initial 0; fixed; UniProt P18893 Il10
- IL6_pool: symbol species_23; in default; initial 1; fixed; UniProt P08505 Il6
- IL2_pool: symbol species_24; in default; initial 0; fixed; UniProt P04351 Il2
- TGFb_pool: symbol species_25; in default; initial 1; fixed; UniProt P04202 Tgfb1
- IL4_pool: symbol species_26; in default; initial 0; fixed; UniProt P07750 Il4
- pIL10: symbol species_27; in default; initial 1; fixed; UniProt P18893 Il10
- IL6-IL6R: symbol s48; in T Helper Cell; initial 0; UniProt P08505 Il6; UniProt P22272 Il6ra; UniProt Q00560 Il6st
- IL6R: symbol s47; in T Helper Cell; initial 1; UniProt P22272 Il6ra; UniProt Q00560 Il6st
- IL6: symbol s46; in T Helper Cell; initial 0; UniProt P08505 Il6
- TGFb-TGFbR: symbol s45; in T Helper Cell; initial 0; UniProt P04202 Tgfb1; UniProt Q64729 Tgfbr1
- TGFbR: symbol s44; in T Helper Cell; initial 1; UniProt Q64729 Tgfbr1
- TGFb: symbol s43; in T Helper Cell; initial 0; UniProt P04202 Tgfb1
- IL2-IL2R: symbol s38; in T Helper Cell; initial 0; UniProt P04351 Il2; UniProt P01590 Il2ra
- IL2R: symbol s37; in T Helper Cell; initial 1; UniProt P01590 Il2ra
- IL2: symbol s36; in T Helper Cell; initial 0; UniProt P04351 Il2
- IL4-IL4R: symbol s33; in T Helper Cell; initial 0; UniProt P07750 Il4; UniProt P16382 Il4r
- IL4R: symbol s32; in T Helper Cell; initial 1; UniProt P16382 Il4r
- IL4: symbol s31; in T Helper Cell; initial 0; UniProt P07750 Il4
- IFNg-IFNgR: symbol s25; in T Helper Cell; initial 0; UniProt P01580 Ifng; UniProt P15261 Ifngr1
- IFNgR: symbol s24; in T Helper Cell; initial 1; UniProt P15261 Ifngr1
- IL12-IL12R: symbol s14; in T Helper Cell; initial 0; UniProt P43432 Il12b; UniProt P43431 Il12a; UniProt Q60837 Il12rb1; UniProt P97378 Il12rb2
- IL12R: symbol s13; in T Helper Cell; initial 1; UniProt Q60837 Il12rb1; UniProt P97378 Il12rb2
- IL12: symbol s12; in T Helper Cell; initial 0; UniProt P43431 Il12a; UniProt P43432 Il12b
- IL18-IL18R: symbol s3; in T Helper Cell; initial 0; UniProt P70380 Il18; UniProt Q61098 Il18r1
- IL18R: symbol s2; in T Helper Cell; initial 1; UniProt Q61098 Il18r1
- IL18: symbol s1; in T Helper Cell; initial 0; UniProt P70380 Il18
- IL21: symbol s52; in T Helper Cell; initial 0; UniProt Q9ES17 Il21
- IL21-IL21R: symbol s54; in T Helper Cell; initial 0; UniProt Q9ES17 Il21; UniProt Q9JHX3 Il21r
- IL21R: symbol s53; in T Helper Cell; initial 1; UniProt Q9JHX3 Il21r
- IL23R: symbol s58; in T Helper Cell; initial 1; UniProt Q8K4B4 Il23r
- IL23-IL23R: symbol s59; in T Helper Cell; initial 0; UniProt Q9EQ14 Il23a; UniProt Q8K4B4 Il23r
- IL10R: symbol s62; in T Helper Cell; initial 1; UniProt Q61727 Il10ra; UniProt Q61190 Il10rb
- IL10-IL10R: symbol s63; in T Helper Cell; initial 0; UniProt P18893 Il10; UniProt Q61727 Il10ra; UniProt Q61190 Il10rb
- IRAK1: symbol s65; in T Helper Cell; initial 0.5; fixed; UniProt Q62406 Irak1
- IRAK1-P: symbol s10; in T Helper Cell; initial 0; UniProt Q62406 Irak1
- p50/p65 dimer: symbol s20; in T Helper Cell; initial 0; UniProt P25799 Nfkb1
- STAT4: symbol s67; in T Helper Cell; initial 1; fixed; UniProt P42228 Stat4
- STAT4-P: symbol s21; in T Helper Cell; initial 0; UniProt P42228 Stat4
- IFNg: symbol s68; in T Helper Cell; initial 0; UniProt P01580 Ifng
- JAK1: symbol s69; in T Helper Cell; initial 0.5; fixed; UniProt P52332 Jak1
- JAK1-P: symbol s28; in T Helper Cell; initial 0; UniProt P52332 Jak1
- STAT1: symbol s70; in T Helper Cell; initial 1; fixed; UniProt P42225 Stat1
- STAT1-P: symbol s26; in T Helper Cell; initial 0; UniProt P42225 Stat1
- p40/p19 dimer: symbol s57; in T Helper Cell; initial 0; UniProt Q9EQ14 Il23a; UniProt P43432 Il12b
- IL17: symbol s73; in T Helper Cell; initial 0; InterPro IPR010345
- IL10: symbol s74; in T Helper Cell; initial 0; UniProt P18893 Il10
- RORgt: symbol s75; in T Helper Cell; initial 1; fixed; UniProt P51450 Rorc
- RORgt-ligand: symbol s50; in T Helper Cell; initial 0; UniProt P51450 Rorc
- STAT3-P: symbol s49; in T Helper Cell; initial 0; UniProt P42227 Stat3
- STAT3: symbol s76; in T Helper Cell; initial 1; fixed; UniProt P42227 Stat3
- STAT5-P: symbol s39; in T Helper Cell; initial 0; UniProt P42230 Stat5a
- STAT5: symbol s77; in T Helper Cell; initial 1; fixed; UniProt P42230 Stat5a
- FOXP3: symbol s78; in T Helper Cell; initial 1; fixed; UniProt Q99JB6 Foxp3
- SOCS1: symbol s79; in T Helper Cell; initial 1; fixed; UniProt O35716 Socs1
- SOCS1-JAKs: symbol s29; in T Helper Cell; initial 0; UniProt O35716 Socs1; UniProt P52332 Jak1
- Tbet-P: symbol s27; in T Helper Cell; initial 0; UniProt Q5PSB0
- Tbet: symbol s80; in T Helper Cell; initial 1; fixed; UniProt Q5PSB0
- GATA3: symbol s81; in T Helper Cell; initial 1; fixed; UniProt P23772 Gata3
- GATA3-P: symbol s35; in T Helper Cell; initial 0; UniProt P23772 Gata3
- STAT6-P: symbol s34; in T Helper Cell; initial 0; UniProt P52633 Stat6
- STAT6: symbol s82; in T Helper Cell; initial 1; fixed; UniProt P52633 Stat6
- PPARg: symbol s85; in T Helper Cell; initial 0.08; UniProt Q6GU14
- L-PPARg: symbol s83; in T Helper Cell; initial 0; UniProt Q6GU14
- Ligand: symbol s86; in T Helper Cell; initial 1; fixed
- acetylated FOXP3: symbol s40; in T Helper Cell; initial 0; UniProt Q99JB6 Foxp3
- p19: symbol species_8; in T Helper Cell; initial 1; fixed; UniProt Q9EQ14 Il23a
- p40: symbol species_9; in T Helper Cell; initial 1; fixed; UniProt P43432 Il12b
- p50: symbol species_10; in T Helper Cell; initial 0.5; fixed; UniProt P25799 Nfkb1
- p65: symbol species_11; in T Helper Cell; initial 0.5; fixed; UniProt Q04207 Rela
- IL17R: symbol species_4; in T Helper Cell; initial 1; UniProt Q60943 Il17ra
- IL17-IL17R: symbol species_3; in T Helper Cell; initial 0; UniProt Q60943 Il17ra; InterPro IPR010345
- pIFNg: symbol species_5; in T Helper Cell; initial 1; fixed; UniProt P01580 Ifng
- pIL21: symbol species_6; in T Helper Cell; initial 1; fixed; UniProt Q9ES17 Il21
- pIL17: symbol species_7; in T Helper Cell; initial 1; fixed; InterPro IPR010345

Reactions
1. re2: eIL18 + IL18R <=> IL18-IL18R
   modifiers: STAT6-P (lowers the rate), eIL18, IL18R, IL18-IL18R
   rate = function_1(Vf, species_12, s2, K, parameter_1, s34, Vr, s3)
   with Vf = 0.1, K = 0.138094, Vr = 0.1
2. re3: IRAK1 <=> IRAK1-P
   modifiers: IL18-IL18R (raises the rate), IRAK1, IRAK1-P
   rate = c1 * function_2(Vf, s65, s3, parameter_1, K, Vr, s10)
   with Vf = 0.1, K = 2.01676, Vr = 0.1
3. re6: IL12 => eIL12
   modifier: IL12
   rate = k1 * s12
   with k1 = 0.1
4. re8: eIL12 + IL12R <=> IL12-IL12R
   modifiers: STAT6-P (lowers the rate), L-PPARg (lowers the rate), eIL12, IL12R, IL12-IL12R
   rate = function_3(Vf, s11, s13, K1, parameter_1, s34, K2, parameter_1, s83, Vr, s14)
   with Vf = 0.1, K1 = 2.94611, K2 = 0.743847, Vr = 0.1
5. re9: p50 + p65 <=> p50/p65 dimer
   modifiers: L-PPARg, acetylated FOXP3, IRAK1-P, p50/p65 dimer, p50, p65
   rate = c1 * function_4(Vf, K1, parameter_1, s83, K2, parameter_1, s40, s10, parameter_1, K3, Vr, s20, species_10, species_11)
   with Vf = 0.1, K1 = 0.1, K2 = 98.9482, K3 = 0.0539426, Vr = 0.1
6. re10: STAT4 <=> STAT4-P
   modifiers: IL21-IL21R (lowers the rate), GATA3-P (lowers the rate), IL12-IL12R (raises the rate), IL23-IL23R (raises the rate), STAT4, STAT4-P
   rate = c1 * function_5(Vf, s67, K1, parameter_1, s54, K2, parameter_1, s35, s14, parameter_1, K3, s59, parameter_1, K4, Vr, s21)
   with Vf = 0.1, K1 = 0.125481, K2 = 0.896854, K3 = 0.031433, K4 = 66.6168, Vr = 0.1
7. re11: eIFNg + IFNgR <=> IFNg-IFNgR
   modifiers: SOCS1-JAKs (lowers the rate), eIFNg, IFNgR, IFNg-IFNgR
   rate = function_1(Vf, s22, s24, K, parameter_1, s29, Vr, s25)
   with Vf = 0.1, K = 0.263953, Vr = 0.1
8. re12: IFNg => eIFNg
   modifier: IFNg
   rate = k1 * s68
   with k1 = 0.1
9. re13: STAT1 <=> STAT1-P
   modifiers: L-PPARg (lowers the rate), IL21-IL21R (raises the rate), IFNg-IFNgR (raises the rate), JAK1-P (raises the rate), STAT1, STAT1-P
   rate = c1 * function_6(Vf, s70, K, parameter_1, s83, s54, parameter_1, K1, s25, parameter_1, K2, s28, parameter_1, K3, Vr, s26)
   with Vf = 0.1, K = 0.1, K1 = 5.04432, K2 = 0.0705365, K3 = 14.9778, Vr = 0.1
10. re14: pIFNg <=> IFNg
   modifiers: anti-IFNg, STAT3-P, L-PPARg, STAT4-P, p50/p65 dimer, Tbet-P, pIFNg, IFNg
   rate = c1 * function_7(Vf, species_5, K1, parameter_1, species_14, K2, parameter_1, s49, K3, parameter_1, s83, s21, parameter_1, K4, s20, parameter_1, K5, s27, parameter_1, K6, Vr, s68)
   with Vf = 0.1, K1 = 0.501917, K2 = 0.812366, K3 = 0.1, K4 = 0.001477, K5 = 100, K6 = 0.230841, Vr = 0.1
11. re15: Tbet <=> Tbet-P
   modifiers: TGFb-TGFbR (lowers the rate), STAT3-P (lowers the rate), STAT4-P (raises the rate), STAT1-P (raises the rate), Tbet-P, Tbet
   rate = c1 * function_13(Vf, s80, K1, parameter_1, s45, K2, parameter_1, s49, s21, parameter_1, K3, s26, parameter_1, K4, s27, parameter_1, K5, Vr, s27)
   with Vf = 0.1, K1 = 0.916783, K2 = 1.33537, K3 = 3.58849, K4 = 0.727962, K5 = 6.97805, Vr = 0.1
12. re16: JAK1 <=> JAK1-P
   modifiers: L-PPARg, SOCS1-JAKs, IFNg-IFNgR, JAK1, JAK1-P
   rate = c1 * function_8(Vf, s69, K1, parameter_1, s83, K2, parameter_1, s29, s25, parameter_1, K3, Vr, s28)
   with Vf = 0.1, K1 = 0.1, K2 = 0.004433, K3 = 99.987, Vr = 0.1
13. re17: SOCS1 <=> SOCS1-JAKs
   modifiers: STAT1-P (raises the rate), Tbet-P (raises the rate), SOCS1, SOCS1-JAKs
   rate = c1 * function_9(Vf, s79, s26, parameter_1, K1, s27, parameter_1, K2, Vr, s29)
   with Vf = 0.1, K1 = 7.83763, K2 = 0.667462, Vr = 0.1
14. re18: IL4 => eIL4
   modifier: IL4
   rate = k1 * s31
   with k1 = 0.1
15. re19: eIL4 + IL4R <=> IL4-IL4R
   modifiers: SOCS1-JAKs (lowers the rate), eIL4, IL4R, IL4-IL4R
   rate = function_1(Vf, s30, s32, K, parameter_1, s29, Vr, s33)
   with Vf = 0.1, K = 13.0657, Vr = 0.1
16. re20: pIL4 <=> IL4
   modifiers: STAT1-P (lowers the rate), anti-IL4 (lowers the rate), IL4, GATA3-P (raises the rate), STAT5-P (raises the rate), pIL4
   rate = function_13(Vf, species_15, K1, parameter_1, s26, K2, parameter_1, species_13, s31, parameter_1, K3, s35, parameter_1, K4, s39, parameter_1, K5, Vr, s31)
   with Vf = 0.1, K1 = 0.210399, K2 = 56.3452, K3 = 98.0373, K4 = 0.855534, K5 = 4.32731, Vr = 0.1
17. re23: GATA3 <=> GATA3-P
   modifiers: Tbet-P (lowers the rate), STAT3-P (lowers the rate), TGFb-TGFbR (lowers the rate), STAT6-P (raises the rate), L-PPARg (raises the rate), GATA3, GATA3-P
   rate = c1 * function_10(Vf, s81, K1, parameter_1, s27, K2, parameter_1, s49, K3, parameter_1, s45, s34, parameter_1, K4, s83, parameter_1, K5, Vr, s35)
   with Vf = 0.1, K1 = 0.199351, K2 = 9.61521, K3 = 0.214012, K4 = 0.321065, K5 = 0.1, Vr = 0.1
18. re24: STAT6 <=> STAT6-P
   modifiers: IFNg-IFNgR (lowers the rate), IL4-IL4R (raises the rate), STAT6, STAT6-P
   rate = c1 * function_15(Vf, s82, K, parameter_1, s25, s33, n1, K1, Vr, s34)
   with Vf = 0.1, K = 0.1, n1 = 0.004304, K1 = 0.1, Vr = 0.1
19. re25: eIL2 + IL2R <=> IL2-IL2R
   modifiers: eIL2, IL2R, IL2-IL2R
   rate = k1 * s89 * s37 - k2 * s38
   with k1 = 0.1, k2 = 0.1
20. re26: STAT5 <=> STAT5-P
   modifiers: IL2-IL2R (raises the rate), STAT5, STAT5-P
   rate = c1 * function_2(Vf, s77, s38, parameter_1, K, Vr, s39)
   with Vf = 0.1, K = 0.374591, Vr = 0.1
21. re27: FOXP3 <=> acetylated FOXP3
   modifiers: STAT6-P (lowers the rate), STAT3-P (lowers the rate), IL6-IL6R (lowers the rate), TGFb-TGFbR (raises the rate), STAT1-P (raises the rate), STAT5-P (raises the rate), L-PPARg, FOXP3, acetylated FOXP3
   rate = c1 * function_11(Vf, s78, K1, parameter_1, s34, K2, parameter_1, s49, K3, parameter_1, s48, s45, parameter_1, K4, s26, parameter_1, K5, s39, parameter_1, K6, s83, parameter_1, K7, Vr, s40)
   with Vf = 0.1, K1 = 100, K2 = 0.354892, K3 = 1.31281, K4 = 0.000679025, K5 = 2.07945, K6 = 100, K7 = 1.93254e-07, Vr = 0.1
22. re28: eTGFb + TGFbR <=> TGFb-TGFbR
   modifiers: eTGFb, TGFbR, TGFb-TGFbR
   rate = k1 * s87 * s44 - k2 * s45
   with k1 = 0.1, k2 = 0.1
23. re29: eIL6 + IL6R <=> IL6-IL6R
   modifiers: eIL6, IL6R, IL6-IL6R
   rate = k1 * s90 * s47 - k2 * s48
   with k1 = 0.1, k2 = 0.1
24. re30: STAT3 <=> STAT3-P
   modifiers: L-PPARg (lowers the rate), IL21-IL21R (raises the rate), IL23-IL23R (raises the rate), IL10-IL10R (raises the rate), IL6-IL6R (raises the rate), STAT3, STAT3-P
   rate = c1 * function_12(Vf, s76, K, parameter_1, s83, s54, parameter_1, K1, s59, parameter_1, K2, s63, parameter_1, K3, s48, parameter_1, K4, Vr, s49)
   with Vf = 0.1, K = 0.1, K1 = 0.636796, K2 = 39.018, K3 = 2.26986, K4 = 0.137545, Vr = 0.1
25. re31: RORgt <=> RORgt-ligand
   modifiers: acetylated FOXP3 (lowers the rate), L-PPARg (lowers the rate), STAT3-P (raises the rate), TGFb-TGFbR (raises the rate), RORgt, RORgt-ligand
   rate = c1 * function_5(Vf, s75, K1, parameter_1, s40, K2, parameter_1, s83, s49, parameter_1, K3, s45, parameter_1, K4, Vr, s50)
   with Vf = 0.2249, K1 = 9722.09, K2 = 0.703778, K3 = 1.24123, K4 = 997.263, Vr = 0.1
26. re32: eIL21 + IL21R <=> IL21-IL21R
   modifiers: STAT5-P (lowers the rate), IL17-IL17R (raises the rate), eIL21, IL21R, IL21-IL21R
   rate = function_14(Vf, s51, s53, K, parameter_1, s39, species_3, parameter_1, K1, Vr, s54)
   with Vf = 0.1, K = 0.240705, K1 = 8.14189, Vr = 0.1
27. re33: IL21 => eIL21
   modifier: IL21
   rate = k1 * s52
   with k1 = 0.1
28. re34: eIL23 <=> p40/p19 dimer
   modifiers: eIL23, p40/p19 dimer
   rate = k1 * s55 - k2 * s57
   with k1 = 0.1, k2 = 0.1
29. re35: p40/p19 dimer + IL23R <=> IL23-IL23R
   modifiers: Tbet-P (lowers the rate), p40/p19 dimer, IL23R, IL23-IL23R
   rate = c1 * function_1(Vf, s57, s58, K, parameter_1, s27, Vr, s59)
   with Vf = 0.1, K = 4.66107, Vr = 0.1
30. re36: p40 + p19 <=> p40/p19 dimer
   modifiers: L-PPARg (lowers the rate), IL6-IL6R (raises the rate), p40, p19, p40/p19 dimer
   rate = c1 * function_14(Vf, species_9, species_8, K, parameter_1, s83, s48, parameter_1, K1, Vr, s57)
   with Vf = 0.1, K = 0.1, K1 = 25.5354, Vr = 0.1
31. re37: pIL21 <=> IL21
   modifiers: STAT3-P (raises the rate), pIL21, IL21
   rate = c1 * function_2(Vf, species_6, s49, parameter_1, K, Vr, s52)
   with Vf = 0.1, K = 0.118892, Vr = 0.1
32. re38: eIL10 + IL10R <=> IL10-IL10R
   modifiers: eIL10, IL10R, IL10-IL10R
   rate = k1 * species_2 * s62 - k2 * s63
   with k1 = 0.1, k2 = 0.1
33. re42: PPARg + Ligand <=> L-PPARg
   modifiers: IFNg-IFNgR, IL4-IL4R, PPARg, Ligand, L-PPARg
   rate = c1 * function_14(Vf, s85, s86, K, parameter_1, s25, s33, parameter_1, K1, Vr, s83)
   with Vf = 0.1, K = 0.1, K1 = 0.1, Vr = 0.1
34. re44: TGFb => eTGFb
   modifier: TGFb
   rate = k1 * s43
   with k1 = 0.1
35. re45: IL2 => eIL2
   modifier: IL2
   rate = k1 * s36
   with k1 = 0.1
36. re46: IL6 => eIL6
   modifier: IL6
   rate = k1 * s46
   with k1 = 0.1
37. re48: IL10 => eIL10
   modifier: IL10
   rate = k1 * s74
   with k1 = 0.1
38. re49: IL17 => eIL17
   modifier: IL17
   rate = k1 * s73
   with k1 = 0.1
39. re50: eIL17 + IL17R <=> IL17-IL17R
   modifiers: eIL17, IL17R, IL17-IL17R
   rate = k1 * species_1 * species_4 - k2 * species_3
   with k1 = 0.184881, k2 = 0.1896
40. re47: IL18 => eIL18
   modifier: IL18
   rate = k1 * s1
   with k1 = 0.1
41. re51: pIL17 <=> IL17
   modifiers: L-PPARg (lowers the rate), IL23-IL23R (raises the rate), RORgt-ligand (raises the rate), STAT4-P (raises the rate), pIL17, IL17
   rate = c1 * function_6(Vf, species_7, K, parameter_1, s83, s59, parameter_1, K1, s50, parameter_1, K2, s21, parameter_1, K3, Vr, s73)
   with Vf = 0.225095, K = 0.1, K1 = 1.62893, K2 = 0.526832, K3 = 5.47889, Vr = 0.1
42. IL18 pool: IL18_pool <=> eIL18
   modifiers: IL18_pool, eIL18
   rate = default * function_16(V, species_16, parameter_1, species_12, k)
   with V = 0.1, k = 0.5
43. IL12 pool: IL12_pool <=> eIL12
   modifiers: IL12_pool, eIL12
   rate = default * function_16(V, species_17, parameter_1, s11, k)
   with V = 0.1, k = 0.5
44. IFNg pool: IFNg_pool <=> eIFNg
   modifiers: IFNg_pool, eIFNg
   rate = default * function_16(V, species_18, parameter_1, s22, k)
   with V = 0.1, k = 0.1
45. IL21 pool: IL21_pool <=> eIL21
   modifiers: IL21_pool, eIL21
   rate = default * function_16(V, species_19, parameter_1, s51, k)
   with V = 0.1, k = 0.1
46. IL23 pool: IL23_pool <=> eIL23
   modifiers: IL23_pool, eIL23
   rate = default * function_16(V, species_20, parameter_1, s55, k)
   with V = 0.1, k = 0.1
47. IL17 pool: IL17_pool <=> IL17
   modifiers: IL17_pool, IL17
   rate = function_16(V, species_21, parameter_1, s73, k)
   with V = 0.1, k = 0.1
48. IL10 pool: IL10_pool <=> eIL10
   modifiers: IL10_pool, eIL10
   rate = default * function_16(V, species_22, parameter_1, species_2, k)
   with V = 0.1, k = 0.1
49. IL6 pool: IL6_pool <=> eIL6
   modifiers: IL6_pool, eIL6
   rate = default * function_16(V, species_23, parameter_1, s90, k)
   with V = 0.1, k = 0.1
50. IL2 pool: IL2_pool <=> eIL2
   modifiers: IL2_pool, eIL2
   rate = default * function_16(V, species_24, parameter_1, s89, k)
   with V = 0.1, k = 0.1
51. TGFb pool: TGFb_pool <=> eTGFb
   modifiers: TGFb_pool, eTGFb
   rate = default * function_16(V, species_25, parameter_1, s87, k)
   with V = 0.1, k = 0.1
52. IL4 pool: IL4_pool <=> eIL4
   modifiers: IL4_pool, eIL4
   rate = default * function_16(V, species_26, parameter_1, s30, k)
   with V = 0.1, k = 0.1
53. re52: pIL10 <=> IL10
   modifiers: IL23-IL23R (lowers the rate), L-PPARg (raises the rate), IL21-IL21R (raises the rate), GATA3-P (raises the rate), STAT5-P (raises the rate), pIL10, IL10
   rate = function_12(Vf, species_27, K, parameter_1, s59, s83, parameter_1, K1, s54, parameter_1, K2, s35, parameter_1, K3, s39, parameter_1, K4, Vr, s74)
   with Vf = 0.1, K = 0.508159, K1 = 0.1, K2 = 0.00125893, K3 = 0.645162, K4 = 100, Vr = 0.1

Rules and equations
- parameter_3 = s40 / ModelValue_5
- parameter_4 = s73 / ModelValue_5

Functions
- function_1(Vf, r1, r2, K, n, I, Vr, p) = Vf * r1 * r2 * K^n / (I^n + K^n) - Vr * p
- function_2(Vf, r1, A, n, K, Vr, p) = Vf * r1 * (1 + A^n / (A^n + K^n)) - Vr * p
- function_3(Vf, r1, r2, K1, n1, I1, K2, n2, I2, Vr, p) = Vf * r1 * r2 * K1^n1 / (I1^n1 + K1^n1) * K2^n2 / (I2^n2 + K2^n2) - Vr * p
- function_4(Vf, K1, n1, I1, K2, n2, I2, A, n3, K3, Vr, p, r1, r2) = Vf * r1 * r2 * K1^n1 / (I1^n1 + K1^n1) * K2^n2 / (I2^n2 + K2^n2) * (1 + A^n3 / (A^n3 + K3^n3)) - Vr * p
- function_6(Vf, r1, K, n, I, A1, n1, K1, A2, n2, K2, A3, n3, K3, Vr, p) = Vf * r1 * K^n / (I^n + K^n) * (A1^n1 / (A1^n1 + K1^n1) + A2^n2 / (A2^n2 + K2^n2) + A3^n3 / (A3^n3 + K3^n3)) - Vr * p
- function_7(Vf, r1, K1, n1, I1, K2, n2, I2, K3, n3, I3, A1, n4, K4, A2, n5, K5, A3, n6, K6, Vr, p) = Vf * r1 * K1^n1 / (I1^n1 + K1^n1) * K2^n2 / (I2^n2 + K2^n2) * K3^n3 / (I3^n3 + K3^n3) * (A1^n4 / (A1^n4 + K4^n4) + A2^n5 / (A2^n5 + K5^n5) + A3^n6 / (A3^n6 + K6^n6)) - Vr * p
- function_8(Vf, r1, K1, n1, I1, K2, n2, I2, A, n3, K3, Vr, p) = Vf * r1 * K1^n1 / (I1^n1 + K1^n1) * K2^n2 / (I2^n2 + K2^n2) * (1 + A^n3 / (A^n3 + K3^n3)) - Vr * p
- function_9(Vf, r1, A1, n1, K1, A2, n2, K2, Vr, p) = Vf * r1 * A1^n1 / (A1^n1 + K1^n1) * A2^n2 / (A2^n2 + K2^n2) - Vr * p
- function_10(Vf, r1, K1, n1, I1, K2, n2, I2, K3, n3, I3, A1, n4, K4, A2, n5, K5, Vr, p) = Vf * r1 * K1^n1 / (I1^n1 + K1^n1) * K2^n2 / (I2^n2 + K2^n2) * K3^n3 / (I3^n3 + K3^n3) * (A1^n4 / (A1^n4 + K4^n4) + A2^n5 / (A2^n5 + K5^n5)) - Vr * p
- function_12(Vf, r1, K, n, I, A1, n1, K1, A2, n2, K2, A3, n3, K3, A4, n4, K4, Vr, p) = Vf * r1 * K^n / (I^n + K^n) * (A1^n1 / (A1^n1 + K1^n1) + A2^n2 / (A2^n2 + K2^n2) + A3^n3 / (A3^n3 + K3^n3) + A4^n4 / (A4^n4 + K4^n4)) - Vr * p
- function_14(Vf, r1, r2, K, n, I, A, n1, K1, Vr, p) = Vf * r1 * r2 * K^n / (I^n + K^n) * (1 + A^n1 / (A^n1 + K1^n1)) - Vr * p
- function_11(Vf, r1, K1, n1, I1, K2, n2, I2, K3, n3, I3, A1, n4, K4, A2, n5, K5, A3, n6, K6, A4, n7, K7, Vr, p) = Vf * r1 * K1^n1 / (I1^n1 + K1^n1) * K2^n2 / (I2^n2 + K2^n2) * K3^n3 / (I3^n3 + K3^n3) * (A1^n4 / (A1^n4 + K4^n4) + A2^n5 / (A2^n5 + K5^n5) + A3^n6 / (A3^n6 + K6^n6) + A4^n7 / (A4^n7 + K7^n7)) - Vr * p
- function_5(Vf, r1, K1, n1, I1, K2, n2, I2, A1, n3, K3, A2, n4, K4, Vr, p) = Vf * r1 * K1^n1 / (I1^n1 + K1^n1) * K2^n2 / (I2^n2 + K2^n2) * (A1^n3 / (A1^n3 + K3^n3) + A2^n4 / (A2^n4 + K4^n4)) - Vr * p
- function_13(Vf, r1, K1, n1, I1, K2, n2, I2, A1, n3, K3, A2, n4, K4, A3, n5, K5, Vr, p) = Vf * r1 * K1^n1 / (I1^n1 + K1^n1) * K2^n2 / (I2^n2 + K2^n2) * (A1^n3 / (A1^n3 + K3^n3) + A2^n4 / (A2^n4 + K4^n4) + A3^n5 / (A3^n5 + K5^n5)) - Vr * p
- function_15(Vf, r1, K, n, I, A1, n1, K1, Vr, p) = Vf * r1 * K^n / (I^n + K^n) * A1^n1 / (A1^n1 + K1^n1) - Vr * p
- function_16(V, pool, n, ext, k) = V * (pool^n / (pool^n + ext^n + 0.001) - k * ext)

Parameters
parameter_1 (Hill Coeficient) = 2; parameter_2 (BActin) = 0.00850608; ModelValue_5 (Initial for BActin) = 0.00850608

Initial assignments
- s22 = species_18
- s11 = species_17
- s51 = species_19
- s55 = species_20
- s30 = species_26
- s87 = species_25
- s89 = species_24
- s90 = species_23
- species_1 = species_21
- species_2 = species_22
- species_12 = species_16
- ModelValue_5 = parameter_2